MNXR164958: reaction in the MetaNetX namespace

Reaction: a [histone H3] N6,N6-dimethyl-L-lysine-36 (MNXM1089744) + S-adenosyl-L-methionine (MNXM1363767) = a [histone H3] N6,N6,N6-trimethyl-L-lysine-36 (MNXM1089745) + S-adenosyl-L-homocysteine (MNXM1102167) + H(+) (MNXM1)
Mass and charge balanced.

The same reaction in each source database:
- MetaCyc RXN-20613: S-adenosyl-L-methionine + a [histone H3] N6,N6-dimethyl-L-lysine-36 => S-adenosyl-L-homocysteine + a [histone H3] N6,N6,N6-trimethyl-L-lysine-36 + H+
